# versiconal hemiacetal acetate reductase
KEGG ortholog K17647
Symbol: VRDA
EC: 1.1.1.353

Reactions catalysed
Versicolorone + NADP+ <=> 1'-Hydroxyversicolorone + NADPH + H+ (R09756)
Versiconol acetate + NADP+ <=> Versiconal hemiacetal acetate + NADPH + H+ (R10399)
Versiconol + NADP+ <=> Versiconal + NADPH + H+ (R10400)

Pathways
Aflatoxin biosynthesis (map00254)
Biosynthesis of secondary metabolites (map01110)

Functional classification
Enzymes > 1. Oxidoreductases > 1.1  Acting on the CH-OH group of donors > 1.1.1  With NAD+ or NADP+ as acceptor > 1.1.1.353  versiconal hemiacetal acetate reductase

Cross-references
COG: COG0667
GO: 0102975

References
Shima Y et al. Participation in aflatoxin biosynthesis by a reductase enzyme encoded by vrdA gene outside the aflatoxin gene cluster. Fungal Genet Biol 46:221-31 (2009) doi:10.1016/j.fgb.2008.12.005
